EC 4.1.1.18: lysine decarboxylase (BRENDA) (part 1 of 4)
Reaction: L-lysine = cadaverine + CO2
Class: Lyases > Carbon-carbon lyases > Carboxy-lyases
Synonyms: AsLdc, CadA, constitutive LDCc, constitutive lysine decarboxylase, DesA, EcLDCc, ECORLD, gtLDC, inducible lysine decarboxylase, L-Lys-OD, L-lysine decarboxylase, LDC, ldcC, LdcI, LdcI/CadA, LysA, lysine decarboxylase, MaLDC, multimeric lysine decarboxylase, SrLDC, VSAL_I2491
BRENDA pathways: lysine metabolism; polyamine pathway
KEGG pathways: Arginine and proline metabolism; Biosynthesis of secondary metabolites; Glutathione metabolism; Glycine, serine and threonine metabolism; Lysine degradation; Microbial metabolism in diverse environments; Tropane, piperidine and pyridine alkaloid biosynthesis
MetaCyc pathways: L-lysine degradation I; L-lysine degradation X; aminopropylcadaverine biosynthesis; baumannoferrin biosynthesis; bisucaberin biosynthesis; cadaverine biosynthesis; desferrioxamine B biosynthesis; desferrioxamine E biosynthesis; lupanine biosynthesis; norspermidine biosynthesis; putrescine biosynthesis III; rhizobactin 1021 biosynthesis; superpathway of ornithine degradation

Protein in Escherichia coli: studied in [Vienozinskiene 1985, Boeker 1983, Sabo 1974a, Sabo 1974b, Snider 2006, Tateno 2009, El Bakkouri 2010]; 2 enzyme form, one is encoded by the gen cadA and the other by the gene ldc [Kikuchi 1997]; wild-type strain MG1655, gene cadA [Moreau 2007]; cadA (P0A9H3) [Alexopoulos 2008, Kanjee 2011, Hong 2017, Kou 2018, Kim 2015a, Park 2017]; cadA (P0A9H3), ldcC (P52095) [Shin 2018, Kandiah 2016]; ldcC (P52095) [Kim 2015b, Kloss 2018]
Natural substrates and products in Escherichia coli: L-Lys -> ? (inducible enzyme) [Sabo 1974a, Sabo 1974b]; L-lysine -> cadaverine + CO2 (CadA protects Escherichia coli starved of phosphate against fermentation acids in the host gut, the tolerance of the starved cells to fermentation acids is markedly increased as a result of the activity of the inducible CadBA lysine-dependent acid resistance system, independent of expression of the RpoS regulon, overview) [Moreau 2007]; L-lysine -> cadaverine + CO2 [Shin 2018, Hong 2017, Kou 2018, Kim 2015a, Kim 2015b, Park 2017, Kandiah 2016, Kloss 2018]; optimization of direct lysine decarboxylase biotransformation of lysine to cadaverine for cadaverine production with whole-cell biocatalysts at high lysine concentration. Consumption of 91% lysine and conversion of about 80% lysine to cadaverine at 0.025 mM pyridoxal 5'-phosphate and 1.75 M lysine in 500 mM sodium acetate buffer, pH 6.0 [Kim 2015a]; the cofactor pyridoxal 5'-phosphate-dependent decarboxylation of the amino acid into a polyamine is catalysed in a multistep reaction that consumes a cytoplasmic proton and produces a CO2 molecule passively diffusing out of the cell, while the polyamine is excreted by the antiporter in exchange for a new amino acid substrate [Kandiah 2016]
Substrates and products in Escherichia coli: L-Lys -> Cadaverine + CO2 [Vienozinskiene 1985, Boeker 1983, Sabo 1974a, Sabo 1974b, Kikuchi 1997, Alexopoulos 2008, Tateno 2009]; delta-Hydroxylysine -> 1,5-Diamino-2-hydroxypentane + CO2 (25% of the activity with L-Lys) [Boeker 1983, Sabo 1974b]; S-Aminoethyl-L-Cys -> 1-Amino-2-(S-aminoethyl)mercaptoethane + CO2 (15% of the activity with L-Lys) [Boeker 1983, Sabo 1974b]; L-lysine -> cadaverine + CO2 [Moreau 2007, Kanjee 2011]; evaluation of a simple assay method, a colorimetric assay with pH indicator, applied for monitoring and quantifying the liquid-based enzyme reaction in biotransformation of decarboxylase in a high-throughput way, modification of a pH indicator-based assay on solid agar medium [Kim 2015b]
Cofactors in Escherichia coli: pyridoxal 5'-phosphate (sequence of the pyridoxal 5'-phosphate binding site) [Sabo 1974a]; pyridoxal 5'-phosphate (0.1 mM) [Alexopoulos 2008]; pyridoxal 5'-phosphate [Tateno 2009, Kanjee 2011, Shin 2018, Hong 2017, Kou 2018, Kim 2015b, Park 2017, Kandiah 2016]; pyridoxal 5'-phosphate (best at 0.01 mM) [Shin 2018]; pyridoxal 5'-phosphate (dependent on, best at 0.025-0.1 mM in whole-cell assay) [Kim 2015a]; pyridoxal 5'-phosphate (dependent on) [Kloss 2018]
Activators (+) in Escherichia coli: sulfhydryl groups (the enzyme contains six sulfhydryl groups) [Sabo 1974a]; RpoS is not required either for induction of the cadBA operon or for activity of the Cad system in Escherichia coli starved of phosphate [Moreau 2007]
Inhibitors (-) in Escherichia coli: NaBH4 [Boeker 1983]; NaCl (1 M, 45% inhibition) [Sabo 1974b]; GDP [Kanjee 2011]; GTP [Kanjee 2011]; at pH values lower than 5.0, there is no effect of ppGpp, pppGpp, GDP and GTP on LdcI activity [Kanjee 2011]; ppGpp (addition of ppGpp at low salt concentrations (25-135 mM NaCl depending on the buffer) results in a dramatic inhibition of LdcI activity of about 10fold at pH values higher than 5.0) [Kanjee 2011]; pppGpp (inhibits LdcI only at pH values higher than 6.5) [Kanjee 2011]; ppGpp (LdcI activity is strongly inhibited by the binding of ppGpp. The RavA-LdcI interaction reduces the inhibition of LdcI activity by ppGpp in vitro as well as in vivo) [El Bakkouri 2010]; L-lysine (substrate inhibition at high concentrations) [Shin 2018, Hong 2017]; enzyme LdcC shows no or poor substrate inhibition by L-lysine [Shin 2018]; L-lysine (substrate inhibition is observed from 1.25 M) [Kim 2015a]
Ki in Escherichia coli: 0.0002377 mM for ppGpp (uncompetitive inhibition, at pH 6.5, between 4°C and 10°C) [Kanjee 2011]; 0.000374 mM for ppGpp (noncompetitive inhibition, at pH 6.5, between 4°C and 10°C) [Kanjee 2011]; 0.002791 mM for ppGpp (mixed type inhibition, at pH 6.5, between 4°C and 10°C) [Kanjee 2011]
KM in Escherichia coli: 2 mM for L-Lys [Vienozinskiene 1985]; 1.5 mM for L-Lys [Boeker 1983]; 3.4 mM for S-aminoethyl-L-Cys [Boeker 1983]; 7 mM for delta-hydroxylysine [Boeker 1983]; 0.42 mM for L-lysine (at pH 6.5, between 4°C and 10°C) [Kanjee 2011]; Michaelis-Menten kinetics [Hong 2017]; 1.22 mM for L-lysine (pH 5.6, 45°C, recombinant His6-tagged wild-type enzyme) [Hong 2017]; 1.33 mM for L-lysine (pH 5.6, 45°C, recombinant His6-tagged mutant F14C/K44C) [Hong 2017]; 1.47 mM for L-lysine (pH 5.6, 45°C, recombinant His6-tagged mutant F14C/K44C/L7M/N8G) [Hong 2017]
kcat in Escherichia coli: 30 s-1 for L-lysine (at pH 6.5, between 4°C and 10°C) [Kanjee 2011]; 146.4 s-1 for L-lysine (pH 5.6, 45°C, recombinant His6-tagged wild-type enzyme) [Hong 2017]; 149.3 s-1 for L-lysine (pH 5.6, 45°C, recombinant His6-tagged mutant F14C/K44C) [Hong 2017]; 172.1 s-1 for L-lysine (pH 5.6, 45°C, recombinant His6-tagged mutant F14C/K44C/L7M/N8G) [Hong 2017]
kcat/KM in Escherichia coli: 71 mM-1 s-1 for L-lysine (at pH 6.5, between 4°C and 10°C) [Kanjee 2011]; 112.3 mM-1 s-1 for L-lysine (pH 5.6, 45°C, recombinant His6-tagged mutant F14C/K44C) [Hong 2017]; 117.1 mM-1 s-1 for L-lysine (pH 5.6, 45°C, recombinant His6-tagged mutant F14C/K44C/L7M/N8G) [Hong 2017]; 120.1 mM-1 s-1 for L-lysine (pH 5.6, 45°C, recombinant His6-tagged wild-type enzyme) [Hong 2017]
Specific activity in Escherichia coli: assay by the pH-stat method [Vienozinskiene 1985]; 1000 µmol/min/mg [Boeker 1983]; 1018 µmol/min/mg [Sabo 1974b]; 5.76 µmol/min/mg (purified recombinant immobilized enzyme, pH 6.0, 37°C) [Park 2017]; 21.9 µmol/min/mg (purified recombinant free enzyme, pH 6.0, 37°C) [Park 2017]
Function in Escherichia coli: physiological function (inducible lysine decarboxylase, LdcI/CadA, together with the inner-membrane lysine-cadaverine antiporter, CadB, provide cells with protection against mild acidic conditions (about pH 5.0)) [Kanjee 2011]; optimization of the EcLdcC-catalyzed whole-cell biotransformation, overview [Shin 2018]; evolution (certain enterobacteria exert evolutionary pressure on the lysine decarboxylase towards the macromolecular cage-like assembly with AAA+ ATPase RavA, implying that this complex may have an important function under particular stress conditions. The C-terminal beta-sheet of a lysine decarboxylase is a highly conserved signature allowing to distinguish between LdcI and LdcC. RavA is binding to LdcI, but is not capable of binding to LdcC, LDC sequence comparisons and phylogenetic analysis) [Kandiah 2016]; construction of a pseudoatomic model of the LdcI-RavA cage based on its cryo-electron microscopy map and yo-electron microscopy 3D reconstructions of the Escherichia coli LdcI and LdcC at optimal pH, overview. RavA is not capable of binding to LdcC. Conformational rearrangements in the enzyme LdcI active site, overview [Kandiah 2016]; Escherichia coli AAA+ ATPase RavA is not capable of binding to LdcC [Kandiah 2016]; physiological function (the inducible lysine decarboxylase LdcI (or CadA) is an important enterobacterial acid stress response enzyme whereas constitutive lysine decarboxylase LdcC is its close paralogue, thought to play mainly a metabolic role. Escherichia coli AAA+ ATPase RavA, involved in multiple stress response pathways, tightly interacts with enzyme LdcI. A unique macromolecular cage is formed by two decamers (two double pentameric rings) of the Escherichia coli LdcI and five hexamers of the AAA+ ATPase RavA (UniProt ID P31473) counteracting acid stress under starvation. LdcI is bound to the LARA domain of RavA) [Kandiah 2016]; evolution (the L-lysine decarboxylase (LDC) genes from Escherichia coli include genes cadA and ldcC encoding the acid-inducible enzyme CadA and the constitutive LDCc, respectively) [Kloss 2018]
Expression in Escherichia coli: up-regulated (pH-inducible CadA) [Shin 2018]
Localisation in Escherichia coli: cytoplasm [Kanjee 2011, Kandiah 2016]; soluble [Shin 2018]
Variants in Escherichia coli: L89R (the mutant elutes at the expected position for an LdcI dimer (about 150000 Da), the mutant shows about 5fold lower level of activity than wild type and this activity is not inhibited by ppGpp) [Kanjee 2011]; R206S (the ppGpp-binding site mutant shows wild type oligomerisation profile, the mutant is insensitive to the addition of ppGpp and has activity comparable to wild type LdcI in the absence of ppGpp) [Kanjee 2011]; R97A (the ppGpp-binding site mutant shows wild type oligomerisation profile, the mutant is insensitive to the addition of ppGpp and has activity comparable to wild type LdcI in the absence of ppGpp) [Kanjee 2011]; recombinant Escherichia coli-overexpressing CadA produces cadaverine from crude L-lysine solution. Constitutive lysine decarboxylase EcLdcC retains a higher cadaverine yield after being reused 10 times at acidic and alkaline pH values than that of a recombinant Escherichia coli strain overexpressing the inducible lysine carboxylase CadA, the conventional cadaverine producer. Although the soluble expression level of LdcC in Escherichia coli is less than that of CadA, LdcC is active over a broader pH range (pH 5-9) and exhibits less substrate inhibition than CadA, indicating that LdcC is a more suitable biocatalyst than CadA for the direct synthesis of cadaverine from highly concentrated lysine [Shin 2018]; recombinant Escherichia coli-overexpressing LdcC (EcLdcC) produces cadaverine from crude L-lysine solution. EcLdcC retains a higher cadaverine yield after being reused 10 times at acidic and alkaline pH values than that of a recombinant Escherichia coli strain overexpressing an inducible lysine carboxylase (CadA), a conventional cadaverine producer. Although the soluble expression level of LdcC in Escherichia coli is less than that of CadA, LdcC is active over a broader pH range (pH 5-9) and exhibits less substrate inhibition than CadA, indicating that LdcC is a more suitable biocatalyst than CadA for the direct synthesis of cadaverine from highly concentrated lysine. Optimization of the EcLdcC-catalyzed whole-cell biotransformation, overview [Shin 2018]; F102C/T544C (site-directed mutagenesis, mutant A2) [Hong 2017]; F14C/K44C (site-directed mutagenesis, mutant B1, the disulfide bond mutation in the decameric interface of wild-type CadA improves its structural stability, and as a result, enhances the pH and thermal stabilities along with organic solvent tolerance, but reduces the catalytic efficiency, compared to the wild-type) [Hong 2017]
Variants in Escherichia coli: F14C/K44C/L7M/N8G (site-directed mutagenesis, the disulfide bond mutation in the decameric interface of wild-type CadA improves its structural stability, and as a result, enhances the pH and thermal stabilities along with organic solvent tolerance compared to the wild-type, addition of mutations L7M and N8G to mutant B1 slightly increases the catalytic efficiency compared to mutant B1 but remains still lower than wild-type) [Hong 2017]; cadaverine is a major source of many industrial polyamides such as nylon and chelating agents. Cadaverine is produced by the microbial fermentation of glucose to lysine, which is then decarboxylated by lysine decarboxylase CadA. But utilizing CadA for cadaverine production causes enzyme instability. In order to stabilize the CadA homodecamer structure for in vitro decarboxylation reaction, four disulfide bond mutants in the multimeric interfacial region are designed, CadA plasmid library/mutant screening [Hong 2017]; P233C/L628C (site-directed mutagenesis, mutant C1) [Hong 2017]; V91C/G445C (site-directed mutagenesis, mutant A1) [Hong 2017]; engineering the decameric interface for potential for industrial applications [Kou 2018]; T88D (site-directed mutagenesis, the mutant shows decreased thermostability compared to the wild-type enzyme) [Kou 2018]; T88F (site-directed mutagenesis, the mutant shows increased thermostability compared to the wild-type enzyme) [Kou 2018]; T88N (site-directed mutagenesis, the mutant is expressed in inclusion bodies and shows no clear activity) [Kou 2018]; T88P (site-directed mutagenesis, the mutant is expressed in inclusion bodies and shows no clear activity) [Kou 2018]; T88Q (site-directed mutagenesis, the mutant is expressed in inclusion bodies and shows no clear activity) [Kou 2018]; T88S (site-directed mutagenesis, the mutant shows higher thermostability with a 2.9fold increase in the half-life at 70°C (from 11 min to 32 min) and increased melting temperature (from 76°C to 78°C). The specific activity and pH stability of T88S at pH 8.0 are increased to 164 U/mg and 78% compared to 58 U/mg and 57% for the wild-type enzyme. The productivity of cadaverine with T88S is 40 g/l/h in contrast to 28 g/l/h with wild-type enzyme. The mutant is a promising biocatalyst for industrial production of cadaverine. No additional hydrogen bond is formed when T88 is substituted by D, F, or S, and the improved stability may be attributed to the favorable atom and torsion angle potentials) [Kou 2018]
Variants in Escherichia coli: optimization of direct lysine decarboxylase biotransformation of lysine to cadaverine for cadaverine production with whole-cell biocatalysts at high lysine concentration. Consumption of 91% lysine and conversion of about 80% lysine to cadaverine at 0.025 mM pyridoxal 5'-phosphate and 1.75 M lysine in 500 mM sodium acetate buffer, pH 6.0 [Kim 2015a]; immobilization of the recombinant enzyme CadA, preparation of a cross-linked enzyme aggregate (CLEA) of Escherichia coli CadA and bioconversion of lysine using CadACLEA. The thermostability of CadACLEA is significantly higher than that of CadAfree. The optimum temperatures of CadAfree and CadACLEA are 60°C and 55°C, respectively. The thermostability of CadACLEA is significantly higher than that of CadAfree. The optimum pH of both enzymes is 6.0. CadAfree cannot be recovered after use, whereas CadACLEA is rapidly recovered and the residual activity is 53% after the 10th recycle [Park 2017]; development of an innovative immobilisation approach using catalytically active recombinant constitutive L-lysine decarboxylase (EcLDCc) in inclusion bodies, CatIBs, overview. EcLDCc-CatIBs can compete with the whole cell biocatalyst in production of cadaverine [Kloss 2018]
Subunits in Escherichia coli: x * 80000, equilibrium ultracentrifugation in 6 M guanidine-HCl, SDS-PAGE. Association of the dimeric form to the decamer is concomitant with the increase in ionic strength [Boeker 1983]; x * 80000, SDS-PAGE, high-speed sedimentation equilibrium in presence of 6 M guanidine HCl. Subunits associate or dissociate reversibly as a function of pH and ionic strength. The native decameric form is formed by the cyclic association of five dimers. Its overall appearance is that of two stacked pentameric rings. Higher aggregates result from the linear stacking of decamers to form rodlike particles of indefinite length [Sabo 1974b]; decamer (10 * 80000, SDS-PAGE) [Kikuchi 1997]; enzyme interacts strongly with regulatory ATPase variant A, RavA, forming a cage-like structure consisting of two enzyme decamers linked by up to five RavA oligomers. Enzyme activity is not affected by binding to RavA, but complex formation results in stimulation of RavA ATPase activity [Snider 2006]; decamer (x-ray crystallography) [Alexopoulos 2008]; decamer (the protein is an oligomer of five dimers that associate to form a decamer, X-ray crystallography) [Kanjee 2011]; homodecamer (10 * 81000, X-ray crystallography) [El Bakkouri 2010]; homodecamer (a pentamer of homodimers, 10 * 82000, recombinant His6-tagged wild-type enzyme, SDS-PAGE) [Hong 2017]; decamer (10 * 81000, recombinant His-tagged wild-type and mutant T88S, SDS-PAGE) [Kou 2018]; three-dimensional structure analysis of enzyme CadA, overview [Kou 2018]; homodecamer [Kloss 2018]
Molecular weight in Escherichia coli: 80000 Da (x * 80000, equilibrium ultracentrifugation in 6 M guanidine-HCl, SDS-PAGE. Association of the dimeric form to the decamer is concomitant with the increase in ionic strength) [Boeker 1983]; 154000 Da (dimeric enzyme form, sedimentation data) [Boeker 1983]; 730000 Da (decameric enzyme form, sedimentation data) [Boeker 1983]; 80000 Da (x * 80000, SDS-PAGE, high-speed sedimentation equilibrium in presence of 6 M guanidine HCl. Subunits associate or dissociate reversibly as a function of pH and ionic strength. The native decameric form is formed by the cyclic association of five dimers. Its overall appearance is that of two stacked pentameric rings. Higher aggregates result from the linear stacking of decamers to form rodlike particles of indefinite length) [Sabo 1974b]; 80000 Da (10 * 80000, SDS-PAGE) [Kikuchi 1997]; 800000 Da (gel filtration) [Kikuchi 1997]; 82000 Da (SDS-PAGE) [Tateno 2009]; 81000 Da (10 * 81000, X-ray crystallography) [El Bakkouri 2010]
pH optimum in Escherichia coli: 5.7 [Vienozinskiene 1985, Boeker 1983, Sabo 1974b]; 6.2-8 [Kikuchi 1997]; 5-6 [Shin 2018]; 6-7 (in vitro) [Shin 2018]; 6 (in vivo) [Shin 2018]; 5.6 (wild-type enzyme) [Hong 2017]; 5.5 (recombinant His-tagged wild-type enzyme) [Kou 2018]; 7 (recombinant His-tagged mutant T88S) [Kou 2018]; 6 (assay at) [Kim 2015a]; 8 (assay at) [Kim 2015b]; 6 (recombinant immobilized enzyme CadACLEA and recombinant free enzyme CadAfree) [Park 2017]; 6.2-8 (broad optimum, soluble wild-type enzyme) [Kloss 2018]; 8-8.5 (recombinant enzyme inclusion bodies, EcLDCc-CatIBs, the activity is dependent on the medium) [Kloss 2018]
pH range in Escherichia coli: 4.5-8 (pH 4.5: about 30% of maximal activity, pH 8: about 35% of maximal activity) [Vienozinskiene 1985]; 4.7-6.6 (50% of maximal activity at pH 4.7 and 6.6) [Sabo 1974b]; 5.2-8.8 (pH 5.2: 40% of maximal activity, pH 8.8: 30% of maximal activity) [Kikuchi 1997]; CadA is rapidly inactivated as the pH increases during the decarboxylation of lysine because it has an acidic optimum pH 5.0-6.0 [Shin 2018]; 4-10 (activity range) [Shin 2018]; the cadaverine conversion rate is negatively affected at above pH 9 [Kim 2015a]; 6.2-8.8 (soluble wild-type enzyme, maximal activity at pH 6.2-8.0, 30% of maximal activity at pH 8.8) [Kloss 2018]; 7.5-9 (recombinant enzyme inclusion bodies, EcLDCc-CatIBs, range of higher activity) [Kloss 2018]
Temperature optimum in Escherichia coli: 60 °C [Vienozinskiene 1985]; 37 °C (in vivo assay at) [Shin 2018]; 52 °C (recombinant enzyme) [Shin 2018]; 37-50 °C (assay at) [Hong 2017]; 50 °C (recombinant His-tagged wild-type enzyme) [Kou 2018]; 55 °C (recombinant His-tagged mutant T88S) [Kou 2018]; 37 °C (assay at) [Kim 2015a]; 30 °C (assay at) [Kim 2015b]; 55 °C (recombinant immobilized enzyme CadACLEA) [Park 2017]; 60 °C (recombinant free enzyme CadAfree) [Park 2017]
Temperature range in Escherichia coli: 40-70 °C (40°C: about 40% of maximal activity, 70°C: about 90% of maximal activity) [Vienozinskiene 1985]; 20-70 °C (activity profiles of recombinant immobilized enzyme CadACLEA and recombinant free enzyme CadAfree) [Park 2017]
pH stability in Escherichia coli: 5 (10 h at 37°C, about 80% activity remaining for the wild-type enzyme, and about 75% activity remaining for the recombinant His-tagged mutant T88S) [Kou 2018]; 6 (recombinant His-tagged wild-type enzyme, most stable at pH 6.0, over 90% activity remaining after 10 h at 37°C, about 85% activity remaining for the mutant T88S) [Kou 2018]; 7 (recombinant His-tagged mutant T88S, most stable at pH 7.0, over 90% activity remaining after 10 h at 37°C, about 60% activity remaining for the wild-type enzyme) [Kou 2018]; 8.5 (10 h at 37°C, about 40% activity remaining for the wild-type enzyme, and about 70% activity remaining for the recombinant His-tagged mutant T88S) [Kou 2018]; 7 (recombinant immobilized enzyme CadACLEA and recombinant free enzyme CadAfree, stable up to, 30 min, 37°C, inactivation above) [Park 2017]
Thermal stability in Escherichia coli: 60 °C (5 min, 45% loss of activity, enzyme form encoded by the gene ldc. Enzyme form encoded by cadA is very stable after 15 min) [Kikuchi 1997]; 80 °C (purified recombinant His6-tagged wild-type enzyme, pH 5.6, 60% activity remaining) [Hong 2017]; 37 °C (purified wild-type CadA, residual activity is 86.6% after 12 h) [Kou 2018]; 70 °C (crude enzymes, half life for the wild-type enzyme is 11 min, the half-lives of T88 are: 21-32 min for T88S, 7 min for T88D, 12 min for T88F. after 50 min at 70°C, the wild-type enzyme is inactivated, while mutant T88S still shows 23.1% activity) [Kou 2018]; 37 °C (the recombinant immobilized enzyme CadACLEA and the recombinant free enzyme CadAfree show over 80% remaining activity after 5 h, pH 6.0) [Park 2017]; 37 °C (the recombinant immobilized enzyme CadACLEA shows about 60% remaining activity, and the recombinant free enzyme CadAfree shows below 10% remaining activity after 5 h, pH 6.0) [Park 2017]
Crystal structure in Escherichia coli: hanging drop vapour diffusion method, with 18-28% (w/v) PEG 1000, 100 mM NaCl, 100 mM Tris-HCl pH 8.5, 15% (v/v) glycerol, 5 mM tris(2-carboxyethyl)phospine hydrochloride [Alexopoulos 2008]; cage-like complex of about 3.3 MDa consisting of two LdcI (81 kDa) decamers and up to five RavA (56 kDa) hexamers, hanging drop vapor diffusion method, using [El Bakkouri 2010]
Cloning in Escherichia coli: expressed in Escherichia coli BL21 (DE3) pLysS cells [Alexopoulos 2008]; expressed in Corynebacterium glutamicum ATCC 13032 [Tateno 2009]; gene cadA, recombinant induced expression of lysine decarboxylase in Escherichia coli strain BL21(DE3) for the high-level production of cadaverine from industrial grade L-lysine [Shin 2018]; gene ldcC, recombinant constitutive expression of lysine decarboxylase in Escherichia coli strain BL21(DE3) for the high-level production of cadaverine from industrial grade L-lysine [Shin 2018]; gene cadA, recombinant expression of His6-tagged wild-type and mutant enzymes in Escherichia coli strain BL21 (DE3) [Hong 2017]; gene cadA, recombinant expression of His-tagged wild-type and T88 mutants in Escherichia coli strain BL21(DE3), subcloning in Escherichia coli strain DH5alpha [Kou 2018]; gene ldcC, recombinant expression in Escherichia coli strain BL21(DE3), optimization of conditions for enzyme overexpression, e.g. with respect to pH, cadaverine concentration, and IPTG concentration, overview [Kim 2015b]; gene cadA, recombinant enzyme expression in Escherichia coli strain XL-1 Blue [Park 2017]; gene ldcI, sequence comparisons and phylogenetic analysis, recombinant expression of His-tagged enzyme in Escherichia coli strain Rosetta 2 (DE3) [Kandiah 2016]; gene ldcC, recombinant overexpression in Escherichia coli strain BL21(DE3) in inclusion bodies with 3-10 mg/ml protein in batch cultivation. The aggregated enzyme EcLDCc-CatIBs is catalytically active [Kloss 2018]
Purification in Escherichia coli: enzyme form ldc [Kikuchi 1997]; Mono Q column chromatography and Superdex 200 gel filtration [Alexopoulos 2008]; recombinant His6-tagged wild-type and mutant enzymes from Escherichia coli strain BL21 (DE3) by nickel affinity chromatography and ultrafiltration [Hong 2017]; recombinant His-tagged wild-type and mutant T88S from Escherichia coli strain BL21(DE3) by nickel affinity chromatography and ultrafiltration [Kou 2018]; recombinant His-tagged enzyme from Escherichia coli strain Rosetta 2 (DE3) by nickel affinity chromatography, dialysis, and tag cleavage through TEV protease, followed by another step of nickel affinity chromatography, and gel filtration [Kandiah 2016]
Application in Escherichia coli: synthesis (CadA is the conventional cadaverine producer) [Shin 2018]; synthesis (the enzyme EcLdcC can be used for whole-cell biotransformation (a whole-cell biocatalyst) using a constitutive lysine decarboxylase from Escherichia coli for the high-level production of cadaverine from industrial grade L-lysine. It is more effective in comparison to EcCadA. Cadaverine is used for synthesis of bio-polyamides) [Shin 2018]; synthesis (the enzyme can be used for industrial production of cadaverine, especially mutant T88S is a promising biocatalyst) [Kou 2018]; synthesis (the immobilized recombinant enzyme CadACLEA can be used as a potential catalyst for efficient production of cadaverine) [Park 2017]
Names used in Escherichia coli: CadA [Moreau 2007, Tateno 2009, Shin 2018, Hong 2017, Kou 2018, Kim 2015a, Park 2017, Kandiah 2016]; inducible lysine decarboxylase [Alexopoulos 2008, Kanjee 2011, El Bakkouri 2010, Shin 2018, Kandiah 2016]; LdcI [Alexopoulos 2008, Kandiah 2016]; LdcI/CadA [Kanjee 2011, El Bakkouri 2010]; constitutive lysine decarboxylase [Shin 2018, Kandiah 2016]; LDC [Shin 2018, Kloss 2018]; ldcC [Shin 2018, Kim 2015b, Kandiah 2016, Kloss 2018]; multimeric lysine decarboxylase [Hong 2017]; constitutive LDCc [Kloss 2018]; EcLDCc [Kloss 2018]; L-lysine decarboxylase [Kloss 2018]

References:
[Vienozinskiene 1985] Vienozinskiene, J.; Januseviciute, R.; Pauliukonis, A.; Kazlauskas, D. Lysine decarboxylase assay by the pH-stat method (1985), Anal. Biochem., 146, 180-183.
[Boeker 1983] Boeker, E.A.; Fischer, E.H. Lysine decarboxylase (Escherichia coli B) (1983), Methods Enzymol., 94, 180-184.
[Sabo 1974a] Sabo, D.L.; Fischer, E.H. Chemical properties of Escherichia coli lysine decarboxylase including a segment of its pyridoxal 5 -phosphate binding site (1974), Biochemistry, 13, 670-676.
[Sabo 1974b] Sabo, D.L.; Boeker, E.A.; Byers, B.; Waron, H.; Fischer, E.H. Purification and physical properties of inducible Escherichia coli lysine decarboxylase (1974), Biochemistry, 13, 662-670.
[Kikuchi 1997] Kikuchi, Y.; Kojima, H.; Tanaka, T.; Takasuka, Y.; Kamio, Y. Characterization of a second lysine decarboxylase isolated from Escherichia coli (1997), J. Bacteriol., 179, 4486-4492.
[Snider 2006] Snider, J.; Gutsche, I.; Lin, M.; Baby, S.; Cox, B.; Butland, G.; Greenblatt, J.; Emili, A.; Houry, W.A. Formation of a distinctive complex between the inducible bacterial lysine decarboxylase and a novel AAA+ ATPase (2006), J. Biol. Chem., 281, 1532-1546.
[Moreau 2007] Moreau, P.L. The lysine decarboxylase CadA protects Escherichia coli starved of phosphate against fermentation acids (2007), J. Bacteriol., 189, 2249-2261.
[Alexopoulos 2008] Alexopoulos, E.; Kanjee, U.; Snider, J.; Houry, W.A.; Pai, E.F. Crystallization and preliminary X-ray analysis of the inducible lysine decarboxylase from Escherichia coli (2008), Acta Crystallogr. Sect. F, 64, 700-706.
[Tateno 2009] Tateno, T.; Okada, Y.; Tsuchidate, T.; Tanaka, T.; Fukuda, H.; Kondo, A. Direct production of cadaverine from soluble starch using Corynebacterium glutamicum coexpressing alpha-amylase and lysine decarboxylase (2009), Appl. Microbiol. Biotechnol., 82, 115-121.
[Kanjee 2011] Kanjee, U.; Gutsche, I.; Alexopoulos, E.; Zhao, B.; El Bakkouri, M.; Thibault, G.; Liu, K.; Ramachandran, S.; Snider, J.; Pai, E.F.; Houry, W.A. Linkage between the bacterial acid stress and stringent responses: the structure of the inducible lysine decarboxylase (2011), EMBO J., 30, 931-944.
[El Bakkouri 2010] El Bakkouri, M.; Gutsche, I.; Kanjee, U.; Zhao, B.; Yu, M.; Goret, G.; Schoehn, G.; Burmeister, W.P.; Houry, W.A. Structure of RavA MoxR AAA+ protein reveals the design principles of a molecular cage modulating the inducible lysine decarboxylase activity (2010), Proc. Natl. Acad. Sci. USA, 107, 22499-22504.
[Shin 2018] Shin, J.; Joo, J.C.; Lee, E.; Hyun, S.M.; Kim, H.J.; Park, S.J.; Yang, Y.H.; Park, K. Characterization of a whole-cell biotransformation using a constitutive lysine decarboxylase from Escherichia coli for the high-level production of cadaverine from industrial grade L-lysine (2018), Appl. Biochem. Biotechnol., 185, 909-924 .
[Hong 2017] Hong, E.Y.; Lee, S.G.; Park, B.J.; Lee, J.M.; Yun, H.; Kim, B.G. Simultaneously enhancing the stability and catalytic activity of multimeric lysine decarboxylase CadA by engineering interface regions for enzymatic production of cadaverine at high concentration of lysine (2017), Biotechnol. J., 12, 1700278 .
[Kou 2018] Kou, F.; Zhao, J.; Liu, J.; Sun, C.; Guo, Y.; Tan, Z.; Cheng, F.; Li, Z.; Zheng, P.; Sun, J. Enhancement of the thermal and alkaline pH stability of Escherichia coli lysine decarboxylase for efficient cadaverine production (2018), Biotechnol. Lett., 40, 719-727 .
[Kim 2015a] Kim, H.J.; Kim, Y.H.; Shin, J.H.; Bhatia, S.K.; Sathiyanarayanan, G.; Seo, H.M.; Choi, K.Y.; Yang, Y.H.; Park, K. Optimization of direct lysine decarboxylase biotransformation for cadaverine production with whole-cell biocatalysts at high lysine concentration (2015), J. Microbiol. Biotechnol., 25, 1108-1113 .
[Kim 2015b] Kim, Y.H.; Sathiyanarayanan, G.; Kim, H.J.; Bhatia, S.K.; Seo, H.M.; Kim, J.H.; Song, H.S.; Kim, Y.G.; Park, K.; Yang, Y.H. A Liquid-based colorimetric assay of lysine decarboxylase and its application to enzymatic assay (2015), J. Microbiol. Biotechnol., 25, 2110-2115 .
[Park 2017] Park, S.H.; Soetyono, F.; Kim, H.K. Cadaverine production by using cross-linked enzyme aggregate of Escherichia coli lysine decarboxylase (2017), J. Microbiol. Biotechnol., 27, 289-296 .
[Kandiah 2016] Kandiah, E.; Carriel, D.; Perard, J.; Malet, H.; Bacia, M.; Liu, K.; Chan, S.W.; Houry, W.A.; Ollagnier de Choudens, S.; Elsen, S.; Gutsche, I. Structural insights into the Escherichia coli lysine decarboxylases and molecular determinants of interaction with the AAA+ ATPase RavA (2016), Sci. Rep., 6, 24601 .
[Kloss 2018] Kloss, R.; Limberg, M.H.; Mackfeld, U.; Hahn, D.; Gruenberger, A.; Jaeger, V.D.; Krauss, U.; Oldiges, M.; Pohl, M. Catalytically active inclusion bodies of L-lysine decarboxylase from E. coli for 1,5-diaminopentane production (2018), Sci. Rep., 8, 5856 .